Text mining of the figure suggests these Homo sapiens genes: CD36, PFKFB1, F2, ARG1, GLS

Caption: Metabolic characteristics of M2/M [IL-4/IL-10] macrophages. (I) Arginine is metabolized by arginase to urea and ornithine, which participates in the synthesis of polyamines; (II) glycolytic activity is decreased, as M2 may selectively express PFKFB1, which has a low net activity to maintain higher F2,6BP concentrations that can promote PFK1 activity; (III) PPP activity is decreased because of CARKL upregulation; (IV) the TCA cycle is intact; (V) FAO pathway activity is enhanced; and (VI) glutamine metabolism is increased. Glutamine can contribute to replenishment of the TCA cycle and the production of UDP-GlcNAc, which promotes the glycosylation of lectin/mannose receptors—among the most typical M2 polarization markers. In addition, GS is expressed in M2 macrophages and plays a positive role in M2 (IL-10) polarization. GLUT, glucose transporter; HK, hexokinase; G6P, glucose-6-phosphate; F6P, fructose 6-phosphate; F1,6BP, fructose-1,6-bisphosphate; F2,6BP, fructose-2,6-bisphosphate; RU5P, ribulose-5-phosphate; α-KG, α-ketoglutarate; CARKL, carbohydrate kinase-like protein; PKM2, pyruvate kinase; PFK1, phosphofructokinase1; PDH, pyruvate dehydrogenase; CPT, carnitine palmitoyltransferase; FA, fatty acid; LAL, lysosomal acid lipase; GLS, glutaminase; GS, glutamine synthetase; Arg1, arginase 1
Paper: Metabolic reprogramming in macrophage responses. Yang Liu, et al. Biomark Res. 2021;9:1. PMC7786975, F2
Pathway figure: Metabolic characteristics of M2/M [IL-4/IL-10] macrophages
